DLG1: innate immunity interactions
Curated in InnateDB. Organism: Homo sapiens.

- ADRB1 interacts with DLG1 (physical association). coimmunoprecipitation, epithelial cell, embryonic kidney cell line, PMID 24324269
- DLG1 physically interacts with LRRC1 (physical interaction). gst pull down, PMID 11440998; two hybrid, PMID 11440998
- PIK3R1 physically interacts with DLG1 (physical interaction). coimmunoprecipitation, epithelial cell, colorectal adenocarcinoma cell line, PMID 14699157